FIR in preserving pancreatic Beta-Cell mass and function
Therapeutic Potential of Infrared and Related Light Therapies in Metabolic Diseases. Agnieszka Nowacka, et al. Int J Mol Sci. 2025 Jun;26(11). PMC12154360, F4

Mechanism of FIR in preserving pancreatic β-Cell mass and function. The figure illustrates the proposed mechanism by which far-infrared radiation protects pancreatic β-cells from dysfunction and apoptosis. FIR stimulates mitochondrial activity, leading to an increased ATP/ADP ratio and a higher NAD+/NADH level, which subsequently activates Sirt1. Sirt1 enhances insulin secretion and promotes cell survival through the activation of PLZF and the PI3K/Akt signaling pathway, reducing apoptosis. Additionally, FIR influences intracellular calcium (Ca2+) dynamics, further supporting insulin secretion and β-cell function. These mechanisms collectively contribute to the maintenance of β-cell mass and function under metabolic stress

Possible Homo sapiens genes, matched automatically to the figure's text: SIRT1, ATP8A2, WDTC1, ZBTB16, EXOSC1, H3P6
